Organism: Homo sapiens

Complexes listed under this subunit:
[this subunit] x6 [PDB; PDB:8xpx, PDB:2pqf]

Subunit: PARP12